Reaction: L-threonine (MNXM142) + glycine (MNXM29) + ATP (MNXM3) = ADP (MNXM40333) + Thr Gly (MNXM732634) + phosphate (MNXM9)
Not balanced or not checked.
Compounds:
- L-threonine (MNXM142; chebi:57926), C4H9NO3, charge 0, SMILES C[C@@H](O)[C@H]([NH3+])C(=O)[O-]
- glycine (MNXM29; chebi:57305), C2H5NO2, charge 0, SMILES [NH3+]CC(=O)[O-]
- ATP (MNXM3; chebi:30616), C10H12N5O13P3, charge -4, SMILES NC1=NC=NC2=C1N=CN2[C@@H]1O[C@H](COP(=O)([O-])OP(=O)([O-])OP(=O)([O-])[O-])[C@@H](O)[C@H]1O
- ADP (MNXM40333; chebi:456216), C10H12N5O10P2, charge -3, SMILES NC1=NC=NC2=C1N=CN2[C@@H]1O[C@H](COP(=O)([O-])OP(=O)([O-])[O-])[C@@H](O)[C@H]1O
- Thr Gly (MNXM732634; biggM:L_thrgly)
- phosphate (MNXM9; chebi:43474), HO4P, charge -2, SMILES [H]OP(=O)([O-])[O-]

The same reaction in each source database:
- BiGG: ADP C10H12N5O10P2 + H+ + Phosphate + Thr Gly C6H12N2O4 = ATP C10H12N5O13P3 + Glycine + L-Threonine

Names: L amino acid ligase thr gly

Source identifiers: BiGG LAAL4
MetaNetX MNXR145389
